MNXR173904: PTR1

Reaction: L-erythro-biopterin (MNXM1363669) + 2 H(+) (MNXM1) + 2 NADPH (MNXM738702) = 2 NADP(+) (MNXM5) + (6R)-5,6,7,8-tetrahydrobiopterin (MNXM725468)
Mass and charge balanced.
Compounds:
- L-erythro-biopterin (MNXM1363669; chebi:63931), C9H11N5O3, charge 0, SMILES C[C@H](O)[C@H](O)C1=NC2=C(N=C1)N=C(N)NC2=O
- H(+) (MNXM1; mnx:PROTON), H, charge 1, SMILES [H+]
- NADPH (MNXM738702; chebi:57783), C21H26N7O17P3, charge -4, SMILES NC(=O)C1=CN([C@@H]2O[C@H](COP(=O)([O-])OP(=O)([O-])OC[C@H]3O[C@@H](N4C=NC5=C4N=CN=C5N)[C@H](OP(=O)([O-])[O-])[C@@H]3O)[C@@H](O)[C@H]2O)C=CC1
- NADP(+) (MNXM5; chebi:58349), C21H25N7O17P3, charge -3, SMILES NC(=O)C1=CC=C[N+]([C@@H]2O[C@H](COP(=O)([O-])OP(=O)([O-])OC[C@H]3O[C@@H](N4C=NC5=C4N=CN=C5N)[C@H](OP(=O)([O-])[O-])[C@@H]3O)[C@@H](O)[C@H]2O)=C1
- (6R)-5,6,7,8-tetrahydrobiopterin (MNXM725468; chebi:136570), C9H15N5O3, charge 0, SMILES CC(O)C(O)[C@H]1CNC2=C(N1)C(=O)NC(N)=N2
EC numbers: 1.5.1.33 (pteridine reductase)

The same reaction in each source database:
- ModelSEED rxn16871 (PTR1; 1.1.1.253-RXN.c; 5,6,7,8-tetrahydrobiopterin:NADP+ oxidoreductase; pteridine reductase; pteridine reductase 1): 2 NADP + TETRA-H-BIOPTERIN = 2 NADPH + 2 H+ + Biopterin
